Caption: The Rho GTPase mechanochemical signaling apparatus links transmembrane and intracellular signaling-associated Rho GTPase with functional alterations in the actin cytoskeleton. Rho kinase, a principal downstream effector of Rho GTPase, mediates linkage to the actin cytoskeleton via four principle pathways discussed in the text: myosin light chain phosphatase (MLCP), ADF/cofilin, ERM proteins, and p38 MAP kinase.
Paper: The pericyte: Cellular regulator of microvascular blood flow. Matthew E. Kutcher, et al. Microvasc Res. ;77(3):235-246. PMC2668721, F1
Pathway figure: Pericyte: Cellular regulator of microvascular blood flow
